# Spliceosome
Organism: Homo sapiens
Source: UniProt keyword, keyword

Members (150):
AAR2, AKAP17A, ALYREF, AQR, ARMC7, BCAS2, BUD13, BUD31, C9orf78, CACTIN, CASC3, CDC40, CDC5L, CRIPT, CRNKL1, CTNNBL1, CWC15, CWC22, CWC25, DDX23, DDX39B, DDX41, DDX46, DDX5, DHX16, DHX35, DHX38, DHX8, EFTUD2, EIF4A3, ESS2, FRG1, HNRNPA1, HNRNPA1L2, HNRNPA2B1, HNRNPA3, HNRNPC, HNRNPF, HNRNPH1, HNRNPK, HNRNPM, HNRNPR, HNRNPU, HSPA8, HTATSF1, IK, ISY1, LGALS3, LSM2, LSM3
LSM4, LSM5, LSM6, LSM7, LSM8, MAGOH, MAGOHB, MFAP1, MTREX, PABPC1, PHF5A, PLRG1, PNN, PPIE, PPIH, PPIL1, PPIL2, PPIL3, PPP1R8, PPWD1, PRKRIP1, PRP4K, PRPF18, PRPF19, PRPF3, PRPF31, PRPF38A, PRPF38B, PRPF4, PRPF6, PRPF8, RALY, RBM17, RBM22, RBM28, RBM48, RBM5, RBM8A, RBMX, RBMX2, RNF113A, RNPC3, SART1, SCNM1, SF1, SF3A1, SF3A2, SF3A3, SF3B1, SF3B2
SF3B3, SF3B4, SF3B5, SF3B6, SLU7, SMNDC1, SNIP1, SNRNP200, SNRNP25, SNRNP35, SNRNP40, SNRNP48, SNRPA, SNRPA1, SNRPB, SNRPB2, SNRPD1, SNRPD2, SNRPD3, SNRPE, SNRPF, SNRPG, SNRPGP15, SNU13, SNW1, SREK1, SRRM1, SRRM2, SRSF1, SUGP1, SYF2, SYNCRIP, TFIP11, TSSC4, TTF2, TXNL4A, U2AF1, U2AF1L4, U2AF2, USP39, WBP4, WDR83, XAB2, YJU2, ZCCHC8, ZCRB1, ZMAT2, ZMAT5, ZNF830, ZRSR2